MNXR192855: reaction in the MetaNetX namespace

Reaction: NAD(P) (MNXM137) + naphthalene-1,2-diol (MNXM842) + H2O (WATER) = NAD(P)H (MNXM162231) + 1-naphthol (MNXM4238) + O2 (MNXM735438)
Not balanced or not checked.
Compounds:
- NAD(P) (MNXM137; metacycM:NAD-P-OR-NOP), C21H25N7O14P2*, charge -1, SMILES [*]O[C@@H]1[C@H](O)[C@@H](COP(=O)([O-])OP(=O)([O-])OC[C@H]2O[C@@H]([N+]3=CC=CC(C(N)=O)=C3)[C@H](O)[C@@H]2O)O[C@H]1N1C=NC2=C(N)N=CN=C21
- naphthalene-1,2-diol (MNXM842; chebi:17435), C10H8O2, charge 0, SMILES OC1=C(O)C2=CC=CC=C2C=C1
- H2O (WATER; mnx:WATER), H2O, charge 0, SMILES [H]O[H]
- NAD(P)H (MNXM162231; metacycM:NADH-P-OR-NOP), C21H26N7O14P2*, charge -2, SMILES [*]O[C@@H]1[C@H](O)[C@@H](COP(=O)([O-])OP(=O)([O-])OC[C@H]2O[C@@H](N3C=CCC(C(N)=O)=C3)[C@H](O)[C@@H]2O)O[C@H]1N1C=NC2=C1N=CN=C2N
- 1-naphthol (MNXM4238; chebi:10319), C10H8O, charge 0, SMILES OC1=C2C=CC=CC2=CC=C1
- O2 (MNXM735438; chebi:15379), O2, charge 0, SMILES O=O
EC numbers: 1.14.13.M78

The same reaction in each source database:
- MetaCyc RXN-21086: 1-naphthol + dioxygen + NAD(P)H + H+ => naphthalene-1,2-diol + H2O + NAD(P)+
